Candidate Homo sapiens genes, from OCR of the figure and alias matching: ICAM1, TNF, IL1B
Candidate Mus musculus genes, from OCR of the figure and alias matching: Icam1, ap, Apk, Tnf

Caption: The adopted mechanisms for anti-inflammatory effects of GNPs include; (1) modulation of MAPK and PI3K pathways in Kupffer cells (liver macrophages) and hepatic cells, and the MAPK pathway, a key mechanism of inflammatory signal transduction from the cell surface to the nucleus, which leads to activate transcription factors and alterations in gene expression following LPS binding to TLRs. The PI3K pathway is involved in gene expression, protein synthesis, cell proliferation, and cytokine stimulation. GNPs negatively regulate Kupffer and hepatic satellite cells’ activity and affect their pro-inflammatory cytokine profile and oxidative stress via the modulation of AKT/PI3K and MAPK signaling pathways. In addition, the GNP treatments could reduce the activation of NF-κB through ERK1/2MAPK/Akt/tuberin-mTOR pathway-mediated targeted inflammatory gene expression and cellular stress responses. (2) Significant inhibiting the production of several pro-inflammatory cytokines such as LPS-triggered TNF-α, IL-1β, and IL-17, which can downregulate IL-1β-induced epithelial cells proliferation. Moreover, GNPs could decrease the raised level of IL-12 production, which could leads to a change in the cell-mediated immune response of pro-inflammatory response (TH1) to anti-inflammatory response (TH2). (3) Reducing ROS production; the reactive oxygen species (ROS) are oxygen metabolites (OH−, O2−, H2O2) that have potent oxidizing features and can oxidize proteins and lipids in the cells and causes DNA damage. Reactive nitrogen species (RNS) are a combination of superoxide anion (O2−) and NO, which induce nitrosative stress and promotes the production of ROS. GNPs could lead to satiating and downregulating the phagocyte-produced ROS in a dose-dependent manner. Therefore, GNPs act as potential anti-oxidant and anti-inflammatory agents.
Paper: Gold Nanoparticles: Multifaceted Roles in the Management of Autoimmune Disorders. Khadijeh Koushki, et al. Biomolecules. 2021 Sep;11(9):1289. PMC8470500, F1
Pathway figure: Gold Nanoparticles: Multifaceted Roles in the Management of Autoimmune Disorders
